Deserpidine Drug Metabolism Action Pathway (PW145180)

Organism: Homo sapiens
Category: Drug Action

Compounds and other labels in the diagram:
Deserpidine